Regulon: ModE regulon
Species: Chlorobium chlorochromatii CaD3
Database: RegPrecise 3
Biological process: Molybdopterin biosynthesis
Effector: Molybdate
Regulator family: ModE
Regulator locus tag: Cag_1230
Regulog: ModE - Chlorobiales
Regulator type: Transcription factor
Regulation mode: repressor (activator)
Size: 5 genes in 2 operons
Method: comparative genomics reconstruction; positions are relative to the first gene's start codon

Regulated operons:
Operon omp_mod
  Site: GTGCGTTATATTTATAAATACATAACGAGC at -51 (score 5.5)
  omp_mod (Cag_1253): Predicted molybdenum transport TonB-dependent receptor
Operon modD-modA-modB-modC
  Site: CAGCGTTATAACCATAATCTCATAACGATA at -29 (score 6)
  modD (Cag_0412): Molybdenum transport system protein ModD
  modA (Cag_0413): Molybdenum ABC transporter, periplasmic molybdenum-binding protein ModA (TC 3.A.1.8.1)
  modB (Cag_0414): Molybdenum transport system permease protein ModB (TC 3.A.1.8.1)
  modC (Cag_0415): Molybdenum transport ATP-binding protein ModC (TC 3.A.1.8.1)
